tumor necrosis factor receptor superfamily member 23
KEGG ortholog K05159
Symbol: TNFRSF23
